MNXR172151: alcohol dehydrogenase (nicotinoprotein)

Reaction: butan-2-one + 4-(hydroxylamino)-N,N-dimethylaniline = N,N-dimethyl-4-nitrosoaniline + (2S)-butan-2-ol
Mass and charge balanced.
EC numbers: 1.1.99.36 (alcohol dehydrogenase (nicotinoprotein))

The same reaction in each source database:
- SABIO-RK 14261: 2-Butanol + N,N-Dimethyl-4-nitrosoaniline = 2-Butanone + 4-(Hydroxylamino)-N,N-dimethylaniline
